TOMM20
Organism: Homo sapiens

Complexes listed under this subunit:
TOMM20 x2 [PDB; PDB:7vc9]
AIP x2, TOMM20 x2 [PDB; PDB:4apo]
TOMM20 x2, FEM1B x2 [PDB; PDB:9j7a, PDB:9j7b, PDB:9jce]